(Z)-3-methylbutanal oxime (cpd46513) in ModelSEED biochemistry

formula C5H11NO, charge 0, mass 101.148; SMILES CC(C)C/C=N\O; InChIKey JAUPRNSQRRCCRR-XQRVVYSFSA-N

MetaCyc CPD-22474

Formed in:
- 3-Methylbutyraldehyde oxime <=> (Z)-3-methylbutanal oxime (rxn57110)
Consumed in:
- (Z)-3-methylbutanal oxime => H2O + isovaleronitrile (rxn58935)